MNXR178578: RXN4KF-23.c

Reaction: oryzalexin B (MNXM148387) = oryzalexin C (MNXM148388)
Not balanced or not checked.
Compounds:
- oryzalexin B (MNXM148387; metacycM:CPD-16613), C20H30O2, charge 0, SMILES C=C[C@@]1(C)C=C2[C@@H](CC1)[C@]1(C)CCC(=O)C(C)(C)[C@H]1C[C@@H]2O
- oryzalexin C (MNXM148388; metacycM:CPD-16614), C20H28O2, charge 0, SMILES C=C[C@@]1(C)C=C2C(=O)C[C@@H]3C(C)(C)C(=O)CC[C@@]3(C)[C@@H]2CC1

The same reaction in each source database:
- ModelSEED rxn28861 (RXN4KF-23.c): 3-Hydroxy-7-oxy-sandaracopimaradien = 2 H+ + 3,7-Dioxo-sandaracopimaradien
